Thermodynamics of the reactions of a-amylase and glucan 1,4-a-glucosidase (EC 3.2.1.1 & 3.2.1.1), NIST TECRDB

cyclomaltoheptaose(aq) + 7 H2O(l) = 7 D-glucose(aq)
  Tewari Y.B.; Goldberg R.N.; Sato M.; Carbohyd. Res.; 301 11 (1997). Method: calorimetry. Buffer: KH2PO4 (0.10 mol kg-1).
  - ΔH -48.79 kJ/mol, T 298.15 K, pH 5.14
cyclomaltooctaose(aq) + 8 H2O(l) = 8 D-glucose(aq)
  Tewari Y.B.; Goldberg R.N.; Sato M.; Carbohyd. Res.; 301 11 (1997). Method: calorimetry. Buffer: KH2PO4 (0.10 mol kg-1).
  - ΔH -52.29 kJ/mol, T 298.15 K, pH 5.15